Text mining of the figure suggests these Homo sapiens genes: PAEP, PREP, PTPN22, THRA, METTL2B, GZMM, HTN1, VIS1, HEXIM1, APP, AAAS, AAA1, ATP8A2, CSE1L, CTNND1, BCAR1, TMX2-CTNND1, ERG

Caption: Strategies for Ergothioneine Synthesis. Modification of key enzymes in the ERG synthesis pathway. Enhance the supply of precursors for ERG synthesis (blue and red genes) and block competing metabolic pathways (green genes) to balance cell growth and promote ERG accumulation using CRISPR-derived genome editing technology. Construct a biosensor to regulate the synthesis of cofactors and coordinate cell growth required for ERG synthesis. Strengthen the precursor intake and ERG secretion pathways to promote ERG accumulation and efflux
Paper: Ergothioneine biosynthesis: The present state and future prospect. Li Liang, et al. Synth Syst Biotechnol. 2025;10(1). PMC11664081, F8
Pathway figure: Strategies for Ergothioneine Synthesis
